Organism: Mus musculus
Source: miRTarBase
Content: experimentally tested microRNA to target interactions; genes are those of the organism named

Weak evidence from HITS-CLIP, PMID 21258322 (3):
Aptx, Atm, Thada

Weak evidence from HITS-CLIP, PMID 23142080 (3):
Magt1, Sgk3, Zfp871

Weak evidence from HITS-CLIP, PMID 25083871 (1):
- Prps2 (phosphoribosyl pyrophosphate synthetase 2)

microRNA: mmu-miR-704
